BioModels BIOMD0000000415: Mellor2012_LipooxygenasePathway

Organism: Glycine max
Publication: PMID 21535565
Annotated as: GO:0019372

This model is from the article:
Reduction of off-flavor generation in soybean homogenates: a mathematical model.
Mellor N , Bligh F , Chandler I , Hodgman C J. Food Sci.2010 Sep; 75(7): R131-8; PMID: 2153556,
Abstract:
The generation of off-flavors in soybean homogenates such as n-hexanal via the lipoxygenase (LOX) pathway can be a problem in the processed food industry. Previous studies have examined the effect of using soybean varieties missing one or more of the 3 LOX isozymes on n-hexanal generation. A dynamic mathematical model of the soybean LOX pathway using ordinary differential equations was constructed using parameters estimated from existing data with the aim of predicting how n-hexanal generation could be reduced. Time-course simulations of LOX-null beans were run and compared with experimental results. Model L(2), L(3), and L(12) beans were within the range relative to the wild type found experimentally, with L(13) and L(23) beans close to the experimental range. Model L(1) beans produced much more n-hexanal relative to the wild type than those in experiments. Sensitivity analysis indicates that reducing the estimated K(m) parameter for LOX isozyme 3 (L-3) would improve the fit between model predictions and experimental results found in the literature. The model also predicts that increasing L-3 or reducing L-2 levels within beans may reduce n-hexanal generation. PRACTICAL APPLICATION: This work describes the use of mathematics to attempt to quantify the enzyme-catalyzed conversions of compounds in soybean homogenates into undesirable flavors, primarily from the compound n-hexanal. The effect of different soybean genotypes and enzyme kinetic constants was also studied, leading to recommendations on which combinations might minimize off-flavor levels and what further work might be carried out to substantiate these conclusions.

Compartments: compartment (size 1000) GO:0005623

Species
- LA: symbol species_1; initial 6.7e-05; CHEBI:17351
- 13HOD-S(Z,E): symbol species_7; initial 0; CHEBI:35923
- 13HOD-R(Z,E): symbol species_8; initial 0; CHEBI:35923
- 13HOD-S(E,E): symbol species_9; initial 0; CHEBI:35923
- 13HOD-R(E,E): symbol species_10; initial 0; CHEBI:35923
- 9HOD-S(Z,E): symbol species_11; initial 0; CHEBI:35923
- 9HOD-R(Z,E): symbol species_12; initial 0; CHEBI:35923
- 9HOD-S(E,E): symbol species_13; initial 0; CHEBI:35923
- 9HOD-R(E,E): symbol species_14; initial 0; CHEBI:35923
- nHexanal: symbol species_15; initial 0; PubChem 6184

Reactions
1. LOX1: LA => 0.574 13HOD-S(Z,E) + 0.144 13HOD-R(Z,E) + 0.05 13HOD-S(E,E) + 0.012 13HOD-R(E,E) + 0.162 9HOD-S(Z,E) + 0.04 9HOD-R(Z,E) + 0.014 9HOD-S(E,E) + 0.004 9HOD-R(E,E)
   rate = compartment_1 * function_1(species_1, parameter_1, parameter_2)
   GO:0050665
2. LOX2: LA => 0.751 13HOD-S(Z,E) + 0.023 13HOD-R(Z,E) + 0.025 13HOD-S(E,E) + 0.015 13HOD-R(E,E) + 0.127 9HOD-S(Z,E) + 0.026 9HOD-R(Z,E) + 0.018 9HOD-S(E,E) + 0.016 9HOD-R(E,E)
   rate = compartment_1 * function_1(species_1, parameter_3, parameter_4)
   GO:0050665
3. LOX3: LA => 0.068 13HOD-S(Z,E) + 0.059 13HOD-R(Z,E) + 0.136 13HOD-S(E,E) + 0.107 13HOD-R(E,E) + 0.218 9HOD-S(Z,E) + 0.218 9HOD-R(Z,E) + 0.098 9HOD-S(E,E) + 0.097 9HOD-R(E,E)
   rate = compartment_1 * function_1(species_1, parameter_5, parameter_6)
   GO:0050665
4. HPL: 13HOD-S(Z,E) => nHexanal
   rate = compartment_1 * function_1(species_7, parameter_7, parameter_8)
5. HPL(RZE): 13HOD-R(Z,E) => nHexanal
   rate = compartment_1 * function_1(species_8, parameter_7, parameter_9)

Rules and equations
- parameter_9 = 0.135 * parameter_8

Functions
- function_1(substrate, Km, V) = V * substrate / (Km + substrate)

Parameters
parameter_1 (Km(L1)) = 0.49; parameter_2 (Vm(L1)) = 0.00825; parameter_3 (Km(L2)) = 0.49; parameter_4 (Vm(L2)) = 0.039; parameter_5 (Km(L3)) = 0.49; parameter_6 (Vm(L3)) = 0.00255; parameter_7 (Km(HPL)) = 0.05; parameter_8 (Vm(HPL-SZE)) = 0.285